MTMR2 (myotubularin related protein 2)
Signalling relations curated in SPIKE. Organism: Homo sapiens.

- Interacts with: NEFL (Y2H) [PMID 12837694, 17145710]